# Gamma-aminobutyric acid receptor subunit rho-2 (gene GABRR2, UniProt P28476, HMDBP08213, locus 6q14-q21|6q13-q16.3); also called GABA(A) receptor subunit rho-2, GABA(C) receptor

Organism: Homo sapiens
Location: Cell membrane; Multi-pass membrane protein; Multi-pass membrane protein; Cell junction; synapse; postsynaptic cell membrane
General function: Involved in ion transport
Specific function: GABA, the major inhibitory neurotransmitter in the vertebrate brain, mediates neuronal inhibition by binding to the GABA/benzodiazepine receptor and opening an integral chloride channel. Rho-2 GABA receptor could play a role in retinal neurotransmission
Domains: Neur_chan_LBD (PF02931), Neur_chan_memb (PF02932)

## Associated metabolites
Chloride ion; gamma-Aminobutyric acid; Lorazepam (PMID 20138190, 11752090, 18384456); Temazepam (PMID 18384456, 20138190); Clobazam (PMID 11752090, 18384456); Alpha-hydroxyalprazolam (PMID 18384456); Chlordiazepoxide (PMID 11752090, 18384456); Adinazolam (PMID 6320036, 6148400); Clorazepate (PMID 11752090, 18384456); Midazolam (PMID 11752090, 18384456); Flurazepam (PMID 11752090, 18384456); Halazepam (PMID 6738302, 2867566); Oxazepam (PMID 11752090, 18384456); Triazolam (PMID 11752090, 18384456); Clonazepam (PMID 11752090, 18384456); Estazolam (PMID 639854, 2889803); Bromazepam (PMID 18384456); Clotiazepam (PMID 18855614); Fludiazepam (PMID 2857046); Prazepam (PMID 7773620); Quazepam (PMID 3017690, 2892106); Cinolazepam (PMID 7849137); Nitrazepam (PMID 11752090, 18384456); Benzodiazepine

## Gene Ontology
Component: integral to membrane; postsynaptic membrane; cell part; intrinsic to membrane; membrane part; membrane
Function: transmembrane transporter activity; molecular transducer activity; gaba-a receptor activity; gaba receptor activity; extracellular ligand-gated ion channel activity; ligand-gated ion channel activity; ion channel activity; ion transmembrane transporter activity; substrate-specific transmembrane transporter activity; receptor activity; signal transducer activity; transporter activity; transmembrane receptor activity
Process: ion transport; transport; establishment of localization

## References
PMID 14574404, PMID 15489334, PMID 1315307